Automatic matches of the figure's words to Homo sapiens gene names (unchecked): IGF1R, CD28, FOXO1, FOXO3

Caption: The CD28 signaling pathway in T cells is equivalent to the IGF-1 pathway in the whole organism. Stimulation of the CD28/PI-3K/AKT pathway and thereby inhibition of the FOXO signaling axis is a unique mechanism developed to separate T cells from the major glucose metabolic system. This would confer a great evolutionary advantage on the organism, because the signal that triggers T-cell co-stimulation by CD28 also triggers the energy utilization of T cells. However, life-long over-utilization of this pathway is associated with acceleration of T-cell senescence, including loss of CD28 expression and development of AICD-resistant T cells.
Paper: Metabolic Syndrome, Hormones, and Maintenance of T Cells during Aging. Hui-Chen Hsu, et al. Curr Opin Immunol. ;22(4):541-548. PMC2937064, F3
Pathway figure: CD28 signaling pathway in T cells is equivalent to the IGF-1 pathway in the whole organism
